CellML model, repository ModelEngineering/ExplorerSB: The phantom burster model for pancreatic beta-cells

Publication: PMID 11106596

This model has been rebuilt according to the author's original XPPAUT code, which can be found here. This version of the CellML model represents the slow bursting model where gs1=3. The model replicates figure 4 in the published paper (please note you need to run the model for at least 300 seconds to get past the initial unstable stage). The model runs in both PCEnv and COR and the units are consistent.
ABSTRACT: Pancreatic beta-cells exhibit bursting oscillations with a wide range of periods. Whereas periods in isolated cells are generally either a few seconds or a few minutes, in intact islets of Langerhans they are intermediate (10-60 s). We develop a mathematical model for beta-cell electrical activity capable of generating this wide range of bursting oscillations. Unlike previous models, bursting is driven by the interaction of two slow processes, one with a relatively small time constant (1-5 s) and the other with a much larger time constant (1-2 min). Bursting on the intermediate time scale is generated without need for a slow process having an intermediate time constant, hence phantom bursting. The model suggests that isolated cells exhibiting a fast pattern may nonetheless possess slower processes that can be brought out by injecting suitable exogenous currents. Guided by this, we devise an experimental protocol using the dynamic clamp technique that reliably elicits islet-like, medium period oscillations from isolated cells. Finally, we show that strong electrical coupling between a fast burster and a slow burster can produce synchronized medium bursting, suggesting that islets may be composed of cells that are intrinsically either fast or slow, with few or none that are intrinsically medium.
The original paper reference is cited below:
The phantom burster model for pancreatic beta-cells, Richard Bertram, Joseph Previte, Arthur Sherman, Tracie A. Kinard and Leslie S. Satin, 2000, Biophysical Journal, 79, 2880-2892. PubMed ID: 11106596

Component membrane
  values: Cm = 4524 femtoF, V = -43 millivolt
  d(V)/dtime = (-(ICa + IK + Il + Is1 + Is2)) / Cm
Component Ca_current
  values: Vm = -22 millivolt, VCa = 100 millivolt, gCa = 280 picoS, sm = 7.5 millivolt
  minf = 1 / (1 + exp((Vm - V) / sm))
  ICa = gCa * minf * (V - VCa)
Component rapid_K_current
  values: VK = -80 millivolt, gK = 1300 picoS, n = 0.03, lambda = 1.1, tnbar = 9.09, Vn = -9 millivolt, sn = 10 millivolt
  IK = gK * n * (V - VK)
  d(n)/dtime = lambda * (ninf - n) / (taun * 1)
  ninf = 1 / (1 + exp((Vn - V) / sn))
  taun = tnbar / (1 + exp((V - Vn) / sn))
Component slow_K_current
  values: gs1 = 3 picoS, s1 = 0.1, Vs1 = -40 millivolt, ss1 = 0.5 millivolt, taus1 = 1000
  Is1 = gs1 * s1 * (V - VK)
  s1inf = 1 / (1 + exp((Vs1 - V) / ss1))
  d(s1)/dtime = (s1inf - s1) / (taus1 * 1)
Component very_slow_K_current
  values: Vs2 = -42 millivolt, s2 = 0.434, ss2 = 0.4 millivolt, gs2 = 32 picoS, taus2 = 120000
  Is2 = gs2 * s2 * (V - VK)
  s2inf = 1 / (1 + exp((Vs2 - V) / ss2))
  d(s2)/dtime = (s2inf - s2) / (taus2 * 1)
Component leak_current
  values: gl = 25 picoS, Vl = -40 millivolt
  Il = gl * (V - Vl)